Candidate Homo sapiens genes, from OCR of the figure and alias matching: PSG1, PSG2, PSG7, PSG8, ORAI1, UBXN11, PIK3CA, PIK3CB, PIK3CD, PIK3CG, PIK3R3, PIK3R4, PIK3R5, PIK3R6, PIK3R1, PIK3R2, AKT1, AKT2, AKT3

Caption: Schematic diagram of the Orai1-mediated store-operated Ca2+ entry (SOCE) signal transduction pathway in HTR-8/SVneo cells after PSG1 treatment. Binding of PSG1 to its receptor (PSG1R) activated the expression of Orai1 and increased SOCE, leading to the activation of Akt signaling and increased cell migration
Paper: Pregnancy-Specific Beta-1-Glycoprotein 1 Increases HTR-8/SVneo Cell Migration through the Orai1/Akt Signaling Pathway. Qunhua Wang, et al. Biomolecules. 2024 Mar;14(3). PMC10968057, F7
Pathway figure: Orai1-mediated store-operated Ca2+ entry (SOCE) signal transduction pathway in HTR-8/SVneo cells after PSG1 treatment
